Phosphatidylethanolamine biosynthesis in Chlamydia felis (strain Fe/C-56) (Chlamydophila felis)

Class: Phospholipid metabolism

Sub-pathway: phosphatidylethanolamine from CDP-diacylglycerol
Step 2 of 2: Phosphatidylserine decarboxylase proenzyme, gene psd (CF0087), UniProt Q256C9, EC 4.1.1.65
  a 1,2-diacyl-sn-glycero-3-phospho-L-serine + H(+) = a 1,2-diacyl-sn-glycero-3-phosphoethanolamine + CO2 [RHEA:20828]
  Cofactors: pyruvate
  Location: Cell membrane; Peripheral membrane protein
  Function: Catalyzes the formation of phosphatidylethanolamine (PtdEtn) from phosphatidylserine (PtdSer).
  Evidence for the pathway: by sequence model
